L-lysine biosynthesis via DAP pathway in Anoxybacillus flavithermus (strain DSM 21510 / WK1)

Class: Amino-acid biosynthesis

Sub-pathway: LL-2,6-diaminopimelate from (S)-tetrahydrodipicolinate (acetylase route)
Step 1 of 3: 2,3,4,5-tetrahydropyridine-2,6-dicarboxylate N-acetyltransferase, gene dapH (Aflv_1904), UniProt B7GIC1, EC 2.3.1.89
  (S)-2,3,4,5-tetrahydrodipicolinate + acetyl-CoA + H2O = L-2-acetamido-6-oxoheptanedioate + CoA [RHEA:13085]
  Function: Catalyzes the transfer of an acetyl group from acetyl-CoA to tetrahydrodipicolinate.
  Evidence for the pathway: by sequence model
Step 3 of 3: N-acetyldiaminopimelate deacetylase, gene Aflv_1903, UniProt B7GIC0, EC 3.5.1.47
  N-acetyl-(2S,6S)-2,6-diaminopimelate + H2O = (2S,6S)-2,6-diaminopimelate + acetate [RHEA:20405]
  Evidence for the pathway: by sequence model
